Kinetic measurements of one enzymatic reaction
Medicago sativa: naringenin-chalcone synthase (EC 2.3.1.74), CHS2 (P30074). Source: Dissection of malonyl-coenzyme A decarboxylation from polyketide formation in the reaction mechanism of a plant polyketide synthase (PMID 10653632).
  forward direction

Reaction: Coenzyme A + Chalcone synthase <-> Enzyme-Coenzyme A complex (SABIO-RK)